# vesicle-associated membrane protein 4
KEGG ortholog K08513
Symbol: VAMP4

Pathways
SNARE interactions in vesicular transport (map04130)

Functional classification
KEGG Orthology (KO) > Brite Hierarchies > Protein families: genetic information processing > Membrane trafficking
Membrane trafficking > SNARE > VAMP, Ykt6, Sec22 (R) > VAMP

Genes in model organisms
Homo sapiens (human): VAMP4
Mus musculus (house mouse): Vamp4
Saccharomyces cerevisiae (budding yeast): SNC1, SNC2
Rattus norvegicus (rat): Vamp4
Danio rerio (zebrafish): vamp4
Schizosaccharomyces pombe (fission yeast): syb1

References
Edamatsu M and Toyoshima YY. Fission yeast synaptobrevin is involved in cytokinesis and cell elongation. Biochem Biophys Res Commun 301:641-5 (2003) doi:10.1016/s0006-291x(03)00017-2
